Curated chemical-gene interactions, Comparative Toxicogenomics Database
Organism: Homo sapiens

The compound results in increased expression of mRNA:
- ANAPC5, BANP, BHLHE40, BMF, CARD8, CCNT2, CDK11A, CDK11B, CDK20, CDK9, CDKN1A, CHFR, CITED1, CRADD, CREB3, CREB3L1, DAPK3, FOXN3, HEY1, HOXB6, HOXB7, HOXB9, JUN, KLF12, KLF13, LIMS1, MCRS1, MEF2C, NEK6, NFAT5, NFATC3, NFKB1, NOL3, NRF1, PCBP4, PHF20, PLAGL1, PPARG, PRMT5, SOX18, SP2, FASTKD4, TEAD3, TRIM16, TSC22D3, UBE2V1, UBN1, UGT1A1, ZEB2, ZFP36L1 (PMID 16934159)
- ALDH1A1, CYP1B1, CYP2A6, CYP2A7, CYP2B6, CYP2C19, CYP2C8, CYP3A4, CYP3A5, CYP3A7, EPHX1, FMO1, GAPDH, GSTA1, GSTA2, GSTA3, HSPA1A, HSPA8, HSPA9, NAT1, NFE2L2, UGT1A3, UGT1A4, UGT1A5, UGT1A6, UGT2B15, UGT2B4, UGT2B7 (PMID 17851650)
- MIR193A, MIR203A, MIR31, SNAI1 (PMID 27481218)
- CYP1A1, CYP1A2 (PMID 16049271)
- RAF1 (PMID 18708364)

The compound results in decreased expression of mRNA:
- AFF4, ANAPC11, BTG1, CARD10, CDC25A, CDC26, CDK3, CENPF, CGRRF1, CIDEB, CNOT2, EAF2, EMP3, HBP1, HCFC1, ID2, IRF7, LGALS1, MAD2L1, MBD1, MLLT6, MTCP1, NEDD9, NIN, NPAS2, NTRK1, PAX6, PBX1, PCGF2, PML, RBAK, RBBP6, REST, RFXANK, RUNX1T1, SCAND2P, SH3BP4, SMAD4, SON, STIM1, TAF2, TBL2, TIA1, TM2D1, TNFSF10, TNFSF12 (PMID 16934159)
- CDKN1A, CXCL8, CYP2E1, CYP4A11, IL18 (PMID 17851650)
- MIR30D (PMID 27481218)

The compound results in increased expression of protein:
- CDH2, SNAI1, VIM (PMID 27481218)
- CYP1A2, CYP2B6 (PMID 17851650)
- CYP1A1 (PMID 16934159)
- RAF1 (PMID 18708364)

The compound affects the expression of mRNA:
- ATF5, HTRA1, UGT2B17 (PMID 17851650)

The compound results in decreased expression of protein:
- BDNF (PMID 24394491)
- CDH1 (PMID 27481218)

The compound results in increased activity of protein:
- CASP3 (PMID 19022367)
- CYP1A1 (PMID 16934159)

The compound results in decreased activity of protein:
- CYP19A1 (PMID 17599374)
- TSHR (PMID 14759065)

The compound affects the localization of protein:
- PRKCA, PRKCE (PMID 15475174)

The compound results in decreased expression of mRNA alternative form:
- ATF3 (PMID 16934159)

The compound results in increased expression of mRNA alternative form:
- ATF3 (PMID 16934159)

The compound results in increased expression of protein alternative form:
- NOS1 (PMID 16791854)

Interactions in context:
- the compound binds to and results in increased activity of AHR protein (PMID 16049271)
- [aroclor 1260 co-treated with the compound co-treated with 2,4,4'-trichlorobiphenyl co-treated with 2,4,2',4'-tetrachlorobiphenyl co-treated with 3,4,5,3',4'-pentachlorobiphenyl co-treated with 3,4,3',4'-tetrachlorobiphenyl] inhibits the reaction [Dihydrotestosterone results in increased expression of AR mRNA] (PMID 21295777)
- Methylphenidate inhibits the reaction [the compound results in decreased expression of BDNF protein] (PMID 24394491)
- [Plant Extracts co-treated with Terpenes co-treated with ginsenoside Rg3] inhibits the reaction [the compound results in decreased expression of BDNF protein] (PMID 24394491)
- [staurosporine aglycone binds to and results in decreased activity of NTRK2 protein] inhibits the reaction [Methylphenidate inhibits the reaction [the compound results in decreased expression of BDNF protein]] (PMID 24394491)
- [staurosporine aglycone binds to and results in decreased activity of NTRK2 protein] inhibits the reaction [[Plant Extracts co-treated with Terpenes co-treated with ginsenoside Rg3] inhibits the reaction [the compound results in decreased expression of BDNF protein]] (PMID 24394491)
- MIR30D mRNA inhibits the reaction [the compound results in decreased expression of CDH1 protein] (PMID 27481218)
- MIR30D mRNA inhibits the reaction [the compound results in increased expression of CDH2 protein] (PMID 27481218)
- [the compound co-treated with Atrazine] results in decreased activity of CYP19A1 protein (PMID 17599374)
- the compound promotes the reaction [Benzo(a)pyrene results in increased expression of CYP1A1 protein] (PMID 18767135)
- the compound results in increased expression of and results in increased activity of CYP1A1 protein (PMID 18708364)
- MIR30D mRNA inhibits the reaction [the compound results in increased expression of SNAI1 mRNA] (PMID 27481218)
- MIR30D mRNA inhibits the reaction [the compound results in increased expression of SNAI1 protein] (PMID 27481218)
- MIR30D mRNA inhibits the reaction [the compound results in increased expression of VIM protein] (PMID 27481218)
- Egtazic Acid inhibits the reaction [the compound results in increased expression of NOS1 protein alternative form] (PMID 16791854)
- [staurosporine aglycone binds to and results in decreased activity of NTRK2 protein] inhibits the reaction [[Plant Extracts co-treated with Terpenes co-treated with ginsenoside Rg3] results in decreased susceptibility to the compound] (PMID 24394491)
- 2-(2-(4-(4-nitrobenzyloxy)phenyl)ethyl)isothiourea methanesulfonate inhibits the reaction [SLC8A1 protein results in increased susceptibility to the compound] (PMID 16009740)
- Bepridil inhibits the reaction [SLC8A1 protein results in increased susceptibility to the compound] (PMID 16009740)
- SLC8A1 protein results in increased susceptibility to the compound (PMID 16009740)
- the compound binds to and results in decreased activity of TSHR protein (PMID 17062616)

Effects on cell and tissue processes:
- [Plant Extracts co-treated with Terpenes co-treated with ginsenoside Rg3] inhibits the reaction [the compound affects brain-derived neurotrophic factor receptor signaling pathway], in Cell Line, Tumor (PMID 24394491)
- [Plant Extracts co-treated with Terpenes co-treated with ginsenoside Rg3] inhibits the reaction [the compound affects neurotrophin TRK receptor signaling pathway], in Cell Line, Tumor (PMID 24394491)
- the compound results in increased positive regulation of cell migration, in Chorion, Cell Line, Tumor (PMID 27481218)
- MIR30D mRNA inhibits the reaction [the compound results in increased positive regulation of cell migration], in Chorion, Cell Line, Tumor (PMID 27481218)
- the compound results in increased positive regulation of epithelial to mesenchymal transition, in Endometrium, Cell Line (PMID 27481218)
- MIR30D mRNA inhibits the reaction [the compound results in increased positive regulation of epithelial to mesenchymal transition], in Endometrium, Cell Line (PMID 27481218)
- the compound results in decreased positive regulation of heterotypic cell-cell adhesion, in Endometrium, Chorion, Cell Line (PMID 27481218)
- MIR30D mRNA inhibits the reaction [the compound results in decreased positive regulation of heterotypic cell-cell adhesion], in Endometrium, Chorion, Cell Line (PMID 27481218)
- the compound affects reactive oxygen species metabolic process, in Cell Line, Tumor (PMID 24394491)
- Methylphenidate inhibits the reaction [the compound affects reactive oxygen species metabolic process], in Cell Line, Tumor (PMID 24394491)
- [Plant Extracts co-treated with Terpenes co-treated with ginsenoside Rg3] inhibits the reaction [the compound affects reactive oxygen species metabolic process], in Cell Line, Tumor (PMID 24394491)
- the compound affects regulation of cellular metabolic process, in Hep G2 Cells (PMID 28965233)

Compound: Chlorodiphenyl (54% Chlorine) (MeSH D020111)
